PTPN6 (Homo sapiens): relations recorded in Comparative Toxicogenomics Database
Pathway Commons computed the links between genes from records about chemicals. Many just mean that two genes share a chemical or a treatment in the cited papers.

PTPN6 changes the state of JAK1 [PMID 8232552, 8631301, 8943354, 10982844, 14525967, 14607831 and 4 more]; JAK2 [PMID 7889566, 8343951, 8631301, 8943354, 9111009, 14525967 and 3 more]; PARP1 [PMID 24333736]; STAT3 [PMID 23848338, 24333736, 29409467, 35024182].
PTPN6 controls expression of CCL20 [PMID 18441283]; CCL5 [PMID 18441283]; PTGS2 [PMID 12493747].
PTPN6 has its state changed by VEGFA.
PTPN6 is affected by 2,2',4,4'-Tetrabromodiphenyl ether [PMID 31675489]; 2,3,7,8-tetrachlorodibenzodioxine [PMID 20819909, 27546522, 33387578]; 2,4,6-tribromophenol [PMID 31675489]; 2,4-dibromophenyl 2,4,6-tribromophenyl ether [PMID 31675489]; 3,3',5,5'-tetrabromobisphenol A [PMID 31675489]; 5-aza-2'-deoxycytidine [PMID 17343198, 19379557, 19551406, 24762999]; Arsenic [PMID 25304211, 35031324]; Arsenic Trioxide [PMID 19619438, 19950550, 23815908, 24762999, 29409467, 29633893]; CGP 52608 [PMID 28238834]; CH-223191 [PMID 27546522]; Delta(9)-tetrahydrocannabinol [PMID 32103029]; N(alpha)-methyl-L-tryptophan [PMID 31054353]; Schiff base [PMID 22864521]; Selenium [PMID 19244175]; Vitamin E [PMID 19244175]; acrylamide [PMID 32763439]; afimoxifene [PMID 17272397]; aflatoxin B1 [PMID 27153756, 30157460]; all-trans-retinoic acid [PMID 33167477]; anthranilic acid [PMID 22864521]; aristolochic acid A [PMID 33212167]; benzo[a]pyrene [PMID 27901495, 30157460]; bortezomib [PMID 17659339]; caffeine [PMID 35688186]; capillarisin [PMID 24333736].
PTPN6 is affected by cisplatin [PMID 27392435]; copper(II) sulfate [PMID 19549813]; coumarin [PMID 35688186]; curcumin [PMID 17198877]; cyclosporin A [PMID 20106945, 25224403]; digitoxin [PMID 34717917]; diuron [PMID 35967413]; emodin [PMID 23848338]; fonofos [PMID 22847954]; hydrogen peroxide [PMID 20044591]; nickel atom [PMID 25583101]; nickel sulfate [PMID 22714537]; paracetamol [PMID 29067470, 33387578]; parathion [PMID 22847954]; raloxifene hydrochloride [PMID 17272397]; rigosertib [PMID 22351695]; rotenone [PMID 33512557]; silicon dioxide [PMID 25895662]; sodium chloride [PMID 23634900]; sodium stibogluconate [PMID 12399974]; terbufos [PMID 22847954]; valproic acid [PMID 23527032, 29154799].
PTPN6 is in a complex with AHR; KDR; RORA.